A compound

Properties:
- Formula: C8H8O2
- Exact mass: 136.0524
- Mol weight: 136.15

Reactions:
- this compound + Oxygen + NADH + H+ <=> 1,2-Dihydroxy-6-methylcyclohexa-3,5-dienecarboxylate + NAD+ (R05428, EC 1.14.12.-)
- 2-Methylbenzaldehyde + NADP+ + H2O <=> this compound + NADPH + H+ (R05663, EC 1.2.1.28, 1.2.1.7)

Pathways:
- Xylene degradation (map00622)
- Metabolic pathways (map01100)
- Microbial metabolism in diverse environments (map01120)
- Degradation of aromatic compounds (map01220)

Modules:
- Xylene degradation, xylene => methylbenzoate (M00537)
- Benzoate degradation, benzoate => catechol / methylbenzoate => methylcatechol (M00551)

This compound is o-Toluate.
KEGG compound C07215
Also called: o-Methylbenzoate; o-Toluic Acid; 2-Methylbenzoic acid

Cross-references:
- CAS: 118-90-1
- PubChem: 9424
- ChEBI: 28872 36632
- PDB-CCD: 3SK[PDBj]
- NIKKAJI: J10.074I
